Olfr433 (MGI:MGI:3030267)
GO-CAM causal activity model. Organism: Mus musculus.

Annotated activities:
- Or10aa1 acts causally upstream of or within G protein-coupled receptor signaling pathway [PMID 14611657]
- Or10aa1 acts causally upstream of or within sensory perception of smell [PMID 14611657]
- Or10aa1 has olfactory receptor activity [PMID 14611657]
Other statements:
- Or10aa1 (located in membrane) [PMID 14611657]